Data on one enzyme class from the literature (BRENDA) (part 3 of 7)
Reaction: S-adenosyl-L-methionine + guanine37 in tRNA = S-adenosyl-L-homocysteine + N1-methylguanine37 in tRNA

Inhibitors (-) (continued):
- ethyl 1H-pyrazole-4-carboxylate; Mycobacteroides abscessus [Whitehouse 2019]
- ethyl 4-[(3-cyano-6,7-dimethoxyquinolin-4-yl)amino]benzoate; Pseudomonas aeruginosa [Zhong 2019a]
- glycerol (the Escherichia coli TRmD performs best in the absence of glycerol, its activity decresaing linearly with increasing glycerol concentrations. No activity at 50% glycerol); Escherichia coli [Brule 2004]
- Inosine; Escherichia coli, Methanocaldococcus jannaschii [Lahoud 2011]
- KCl (TRM5 enzyme is stimulated 4fold by 100 mM KCl. TRM5 tends to lose all activity in 600 mM KCl); Homo sapiens [Brule 2004]
- KCl (the enzyme is most active in absence of KCl); Escherichia coli [Brule 2004]
- methionine; Escherichia coli, Methanocaldococcus jannaschii [Lahoud 2011]
- methylthioadenosine; Escherichia coli, Methanocaldococcus jannaschii [Lahoud 2011]
- N-(2-methoxy-5-methylphenyl)-N'-[1,2,4]triazolo[4,3-a]pyridin-3-ylurea; Pseudomonas aeruginosa [Zhong 2019a]
- N-(3,4-dimethylphenyl)-5,6-dihydro-4H-cyclopenta[d][1,2]oxazole-3-carboxamide; Pseudomonas aeruginosa [Zhong 2019a]
- N-(3-acetylphenyl)-N2-[5-chloro-2-(pyrrolidin-1-yl)phenyl]glycinamide; Pseudomonas aeruginosa [Zhong 2019a]
- N-(3-carbamoyl-5,6-dihydro-4H-cyclopenta[b]thiophen-2-yl)-4-chloropyridine-2-carboxamide; Pseudomonas aeruginosa [Zhong 2019a]
- N-(3-carbamoylthiophen-2-yl)-2-(pyridin-4-yl)quinoline-4-carboxamide; Pseudomonas aeruginosa [Zhong 2019a]
- N-(3-cyanothiophen-2-yl)-2-(furan-2-yl)quinoline-4-carboxamide; Pseudomonas aeruginosa [Zhong 2019a]
- N-(4-((((3s,5s,7s)-adamantan-1-yl)amino)methyl)benzyl)-4-oxo-3,4-dihydrothieno[2,3-d]pyrimidine-5-carboxamide; Pseudomonas aeruginosa [Zhong 2019b]
- N-(4-(((2-(2-(2-aminoethoxy)ethoxy)ethyl)amino)methyl)-benzyl)-4-oxo-3,4-dihydrothieno[2,3-d]pyrimidine-5-carboxamide; Pseudomonas aeruginosa [Zhong 2019b]
- N-(4-(((2-(2-ethoxyethoxy)ethyl)amino)methyl)benzyl)-4-oxo-3,4-dihydrothieno[2,3-d]pyrimidine-5-carboxamide; Pseudomonas aeruginosa [Zhong 2019b]
- N-(4-(((2-(2-hydroxyethoxy)ethyl)amino)methyl)benzyl)-4-oxo-3,4-dihydrothieno[2,3-d]pyrimidine-5-carboxamide; Pseudomonas aeruginosa [Zhong 2019b]
- N-(4-(((4-aminobutyl)amino)methyl)benzyl)-4-oxo-3,4-dihydrothieno[2,3-d]pyrimidine-5-carboxamide dihydrochloride; Pseudomonas aeruginosa [Zhong 2019b]
- N-(4-(((5-(1,5-dihydroxy-4-oxo-1,4-dihydropyridine-2-carboxamido)pentyl)amino) methyl)benzyl)-4-oxo-3,4-dihydrothieno[2,3-d]pyrimidine-5-carboxamide; Pseudomonas aeruginosa [Zhong 2019b]
- N-(4-(((5-aminopentyl)amino)methyl)benzyl)-4-oxo-3,4-dihydrothieno[2,3-d]pyrimidine-5-carboxamide; Pseudomonas aeruginosa [Zhong 2019b]
- N-(4-(((7-aminohexyl)amino)methyl)benzyl)-4-oxo-3,4-dihydrothieno[2,3-d]pyrimidine-5-carboxamide; Pseudomonas aeruginosa [Zhong 2019b]
- N-(4-((1,5-dihydroxy-4-oxo-1,4-dihydropyridine-2-carboxamido)methyl)benzyl)-4-oxo-3,4-dihydrothieno[2,3-d]-pyrimidine-5-carboxamide; Pseudomonas aeruginosa [Zhong 2019b]
- N-(4-((benzyl(ethyl)amino)methyl)benzyl)-4-oxo-3,4-dihydrothieno[2,3-d]pyrimidine-5-carboxamide; Pseudomonas aeruginosa [Zhong 2019b]
- N-(4-((benzyl(hexyl)amino)methyl)benzyl)-4-oxo-3,4-dihydrothieno[2,3-d]pyrimidine-5-carboxamide; Pseudomonas aeruginosa [Zhong 2019b]
- N-(4-((benzyl(octyl)amino)methyl)benzyl)-4-oxo-3,4-dihydrothieno[2,3-d]pyrimidine-5-carboxamide; Pseudomonas aeruginosa [Zhong 2019b]
- N-(4-((benzylamino)methyl)benzyl)-4-(hexyloxy)thieno[2,3-d]-pyrimidine-5-carboxamide; Pseudomonas aeruginosa [Zhong 2019b]
- N-(4-((benzylamino)methyl)benzyl)-4-methoxythieno[2,3-d]-pyrimidine-5-carboxamide; Pseudomonas aeruginosa [Zhong 2019b]
- N-(4-((benzylamino)methyl)benzyl)-4-oxo-3,4-dihydrothieno-[2,3-d]pyrimidine-5-carboxamide; Pseudomonas aeruginosa [Zhong 2019b]
- N-(4-((benzylamino)methyl)benzyl)-4-propoxythieno[2,3-d]-pyrimidine-5-carboxamide; Pseudomonas aeruginosa [Zhong 2019b]
- N-(4-((butylamino)methyl)benzyl)-4-oxo-3,4-dihydrothieno[2,3-d]pyrimidine-5-carboxamide; Pseudomonas aeruginosa [Zhong 2019b]
- N-(4-((cyclohexyl(ethyl)amino)methyl)benzyl)-4-oxo-3,4-dihydrothieno[2,3-d]pyrimidine-5-carboxamide; Pseudomonas aeruginosa [Zhong 2019b]
- N-(4-((cyclohexyl(ethyl)amino)methyl)benzyl)-4-oxo-3,4-dihydrothieno[2,3-d]pyrimidine-5-carboxamide (enzyme-bound crystal structure, overview); Mycobacterium tuberculosis [Zhong 2019b]
- N-(4-((cyclohexylamino)methyl)benzyl)-4-oxo-3,4-dihydrothieno[2,3-d]pyrimidine-5-carboxamide; Pseudomonas aeruginosa [Zhong 2019b]
- N-(4-((decylamino)methyl)benzyl)-4-oxo-3,4-dihydrothieno[2,3-d]pyrimidine-5-carboxamide; Pseudomonas aeruginosa [Zhong 2019b]
- N-(4-((diethylamino)methyl)benzyl)-4-oxo-3,4-dihydrothieno-[2,3-d]pyrimidine-5-carboxamide (enzyme-bound crystal structure, overview); Pseudomonas aeruginosa [Zhong 2019b]
- N-(4-((dodecylamino)methyl)benzyl)-4-oxo-3,4-dihydrothieno-[2,3-d]pyrimidine-5-carboxamide; Pseudomonas aeruginosa [Zhong 2019b]
- N-(4-((ethyl(octyl)amino)methyl)benzyl)-4-oxo-3,4-dihydrothieno[2,3-d]pyrimidine-5-carboxamide; Pseudomonas aeruginosa [Zhong 2019b]
- N-(4-((octylamino)methyl)benzyl)-4-moxythieno[2,3-d]-pyrimidine-5-carboxamide; Pseudomonas aeruginosa [Zhong 2019b]
- N-(4-((octylamino)methyl)benzyl)-4-oxo-3,4-dihydrothieno[2,3-d]pyrimidine-5-carboxamide; Staphylococcus aureus [Zhong 2019b]
- N-(4-((octylamino)methyl)benzyl)-4-oxo-3,4-dihydrothieno[2,3-d]pyrimidine-5-carboxamide (enzyme-bound crystal structure, overview); Mycobacterium tuberculosis, Pseudomonas aeruginosa [Zhong 2019b]
- N-(4-((octylamino)methyl)benzyl)-4-propoxythieno[2,3-d]-pyrimidine-5-carboxamide; Pseudomonas aeruginosa [Zhong 2019b]
- N-(4-(morpholinomethyl)benzyl)-4-oxo-3,4-dihydrothieno[2,3-d]pyrimidine-5-carboxamide; Pseudomonas aeruginosa [Zhong 2019b]
- N-(4-(morpholinomethyl)benzyl)-4-propoxythieno[2,3-d]-pyrimidine-5-carboxamide; Pseudomonas aeruginosa [Zhong 2019b]
- N-([1-[3-(pyridin-4-yl)-1H-pyrazol-5-yl]piperidin-4-yl]methyl)-1H-indole-2-carboxamide; Pseudomonas aeruginosa [Zhong 2019a]
- N-([2-[(morpholin-4-yl)methyl]phenyl]methyl)-2-(thiophene-2-carbonyl)benzamide; Pseudomonas aeruginosa [Zhong 2019a]
- N-([4-[(4-aminopiperidin-1-yl)methyl]phenyl]methyl)-4-oxo-3,4-dihydrothieno[2,3-d]pyrimidine-5-carboxamide; Staphylococcus aureus [Zhong 2019b]
- N-([4-[(4-aminopiperidin-1-yl)methyl]phenyl]methyl)-4-oxo-3,4-dihydrothieno[2,3-d]pyrimidine-5-carboxamide (i.e. AZ51, inhibitor binding induces conformational changes of the wall loop, whereupon the side chain of aromatic ring of Tyr120 flips about 180° and forms stacking interactions with both the phenyl and piperidine rings of AZ51. This feature appears unique to AZ51 and P); Pseudomonas aeruginosa [Zhong 2019b]
- N-([4-[(4-aminopiperidin-1-yl)methyl]phenyl]methyl)-4-oxo-3,4-dihydrothieno[2,3-d]pyrimidine-5-carboxamide (the binding of AZ51 does not induce the side chain flip of Tyr111 in MtbTrmD, while the corresponding residue Tyr120 in PaTrmD turned 180° to form stacking interactions with the phenyl ring of the inhibitor, enzyme-bound crystal structure, overview); Mycobacterium tuberculosis [Zhong 2019b]
- N-[(3,5-dimethyl-1,2-oxazol-4-yl)methyl]quinoline-6-carboxamide; Pseudomonas aeruginosa [Zhong 2019a]
- N-[1-[3-(pyridin-4-yl)-1H-pyrazol-5-yl]piperidin-3-yl]-1H-indole-2-carboxamide; Pseudomonas aeruginosa [Zhong 2019a]
- N-[1-[3-(pyridin-4-yl)-1H-pyrazol-5-yl]piperidin-3-yl]-2-(thiophen-2-yl)acetamide; Pseudomonas aeruginosa [Zhong 2019a]
- N-[2-oxo-2-[(1,3,5-trimethyl-4,5-dihydro-1H-pyrazol-4-yl)amino]ethyl]-5,6-dihydro-4H-cyclopenta[b]thiophene-2-carboxamide; Pseudomonas aeruginosa [Zhong 2019a]
- N-[3-([1,3]thiazolo[5,4-b]pyridin-2-yl)phenyl]quinoline-2-carboxamide; Pseudomonas aeruginosa [Zhong 2019a]
- N-[3-(pyridin-4-yl)-1,2-oxazol-5-yl]-5,6,7,8-tetrahydronaphthalene-2-sulfonamide; Pseudomonas aeruginosa [Zhong 2019a]
- N-[3-[(3-fluoro-4-methylphenyl)carbamoyl]phenyl]-1-([1,3]thiazolo[5,4-b]pyridin-2-yl)piperidine-3-carboxamide; Pseudomonas aeruginosa [Zhong 2019a]
- N-[4-(2-amino-2-oxoethyl)-1,3-thiazol-2-yl]-3-(3,5-dimethyl-1-phenyl-1H-pyrazol-4-yl)propanamide; Pseudomonas aeruginosa [Zhong 2019a]
- N-[4-chloro-3-(pyrrolidine-1-sulfonyl)phenyl]-3-oxo-3,4-dihydro-2H-1,4-benzoxazine-6-carboxamide; Pseudomonas aeruginosa [Zhong 2019a]
- N-[[4-(piperidine-1-carbonyl)phenyl]methyl]-2-(thiophene-2-carbonyl)benzamide; Pseudomonas aeruginosa [Zhong 2019a]
- N-ethyl-1H-pyrazole-4-carboxamide; Mycobacteroides abscessus [Whitehouse 2019]
- N-methyl-1-[2-([[2-(pyridin-3-yl)quinazolin-4-yl]amino]methyl)phenyl]methanesulfonamide; Pseudomonas aeruginosa [Zhong 2019a]
- N-methyl-N-[(oxan-4-yl)methyl]-2-(thiophen-3-yl)acetamide; Pseudomonas aeruginosa [Zhong 2019a]
- N-methyl-N-[[2-(pyrrolidin-1-yl)phenyl]methyl]-3-(1H-pyrrol-1-yl)benzamide; Pseudomonas aeruginosa [Zhong 2019a]
- S-adenosyl-L-homocysteine (an S-adenosyl-L-methionine analogue); Escherichia coli, Methanocaldococcus jannaschii [Lahoud 2011]
- S-methyl-L-cysteine; Escherichia coli, Methanocaldococcus jannaschii [Lahoud 2011]
- sinefungin; Methanocaldococcus jannaschii, Pseudomonas aeruginosa, Haemophilus influenzae [Goto-Ito 2008, Zhong 2019a, Christian 2016]
- sinefungin (an S-adenosyl-L-methionine analogue); Escherichia coli, Methanocaldococcus jannaschii [Lahoud 2011]
- sinefungin (an active-site inhibitor and S-adenosyl-L-methionine (SAM) analogue, that binds at the N-terminal dommain in the SAM binding site. Structure analysis of crystallized isolated dimeric NTD, overview); Pseudomonas aeruginosa [Li 2019b]
- sinefungin (and isosteric SAM analogue in which the methyl group of SAM is replaced by an amino group and the sulfur by a carbon atom, competitive inhibition with respect to SAM and uncompetitive for tRNA. A set of crystal structures of the homodimeric PaTrmD protein bound to SAM and sinefungin provide the molecular basis for enzyme competitive inhibition and identify the location of the bound divalent ion. Crystal structure of PaTrmD bound to the SAM-competitive inhibitor sinefungin (SFG) is refined at a resolution of 2.45 A. In order to unambiguously locate the divalent ion, a third structure where crystals of PaTrmD are soaked with Mn2+ and SFG is determined. One Mn2+ near each of the bound sinefungin can be built. Mn2+ is coordinated by side-chain carbonyl group of E173', carboxylic groups of E121, D174' and D182' and the nitrogen atom of the sinefungin tail); Pseudomonas aeruginosa [Jaroensuk 2019]
- sinefungin (competitive inhibitor); Pseudomonas aeruginosa [Li 2019a]
- suramin; Pseudomonas aeruginosa [Zhong 2019a]

Ki:
- inhibition kinetics; Pseudomonas aeruginosa [Jaroensuk 2019]
- inhibition kinetics of S-adenosyl-L-methionine analogues, overview; Escherichia coli, Methanocaldococcus jannaschii [Lahoud 2011]
- 0.00033 mM for sinefungin (pH not specified in the publication, 55°C); Methanocaldococcus jannaschii [Lahoud 2011]
- 0.00041 mM for sinefungin (versus S-adenosyl-L-methionine, pH 7.5, 37°C, recombinant enzyme); Pseudomonas aeruginosa [Jaroensuk 2019]
- 0.00049 mM for S-adenosyl-L-homocysteine (pH not specified in the publication, 55°C); Methanocaldococcus jannaschii [Lahoud 2011]
- 0.00062 mM for sinefungin (pH not specified in the publication, 37°C); Escherichia coli [Lahoud 2011]
- 0.0012 mM for methylthioadenosine (pH not specified in the publication, 55°C); Methanocaldococcus jannaschii [Lahoud 2011]
- 0.00143 mM for AdoPropen (pH not specified in the publication, 55°C); Methanocaldococcus jannaschii [Lahoud 2011]
- 0.0031 mM for AdoButyn (pH not specified in the publication, 55°C); Methanocaldococcus jannaschii [Lahoud 2011]
- 0.0042 mM for S-adenosyl-L-homocysteine (pH not specified in the publication, 37°C); Escherichia coli [Lahoud 2011]
- 0.0064 mM for sinefungin (versus tRNA, pH 7.5, 37°C, recombinant enzyme); Pseudomonas aeruginosa [Jaroensuk 2019]
- 0.0079 mM for AdoButyn (pH not specified in the publication, 37°C); Escherichia coli [Lahoud 2011]
- 0.01 mM for 5'-[(2-aminoethyl)thio]-5'-deoxy-adenosine (pH not specified in the publication, 37°C); Escherichia coli [Lahoud 2011]
- 0.014 mM for 5'-[(2-aminoethyl)thio]-5'-deoxy-adenosine (pH not specified in the publication, 55°C); Methanocaldococcus jannaschii [Lahoud 2011]
- 0.0259 mM for AdoPropen (pH not specified in the publication, 37°C); Escherichia coli [Lahoud 2011]
- 0.03 mM for methylthioadenosine (pH not specified in the publication, 37°C); Escherichia coli [Lahoud 2011]
- 0.0347 mM for adenosine (pH not specified in the publication, 37°C); Escherichia coli [Lahoud 2011]
- 0.0642 mM for adenosine (pH not specified in the publication, 55°C); Methanocaldococcus jannaschii [Lahoud 2011]
- 0.405 mM for 6-Chloropurine (pH not specified in the publication, 37°C); Escherichia coli [Lahoud 2011]
- 0.461 mM for 6-Chloropurine (pH not specified in the publication, 55°C); Methanocaldococcus jannaschii [Lahoud 2011]
- 0.488 mM for Inosine (pH not specified in the publication, 37°C); Escherichia coli [Lahoud 2011]
- 13.4 mM for Inosine (pH not specified in the publication, 55°C); Methanocaldococcus jannaschii [Lahoud 2011]
- 18.2 mM for methionine (pH not specified in the publication, 37°C); Escherichia coli [Lahoud 2011]
- 33 mM for S-methyl-L-cysteine (pH not specified in the publication, 37°C); Escherichia coli [Lahoud 2011]
- 44 mM for S-methyl-L-cysteine (pH not specified in the publication, 55°C); Methanocaldococcus jannaschii [Lahoud 2011]
- 6.7 mM for methionine (pH not specified in the publication, 55°C); Methanocaldococcus jannaschii [Lahoud 2011]

IC50:
- 0.000024 mM for N-(4-((octylamino)methyl)benzyl)-4-oxo-3,4-dihydrothieno[2,3-d]pyrimidine-5-carboxamide (pH 8.0, 37°C); Pseudomonas aeruginosa [Zhong 2019b]
- 0.000025 mM for N-(4-((decylamino)methyl)benzyl)-4-oxo-3,4-dihydrothieno[2,3-d]pyrimidine-5-carboxamide (pH 8.0, 37°C); Pseudomonas aeruginosa [Zhong 2019b]
- 0.00008 mM for N-(4-(((4-aminobutyl)amino)methyl)benzyl)-4-oxo-3,4-dihydrothieno[2,3-d]pyrimidine-5-carboxamide dihydrochloride (pH 8.0, 37°C); Pseudomonas aeruginosa [Zhong 2019b]
- 0.000085 mM for 4-oxo-N-(4-((pentylamino)methyl)benzyl)-3,4-dihydrothieno-[2,3-d]pyrimidine-5-carboxamide (pH 8.0, 37°C); Pseudomonas aeruginosa [Zhong 2019b]
- 0.00011 mM for 1-[(2-chlorophenyl)methyl]-N-(4H-1,2,4-triazol-3-yl)-1H-pyrazole-4-carboxamide (pH and temperature not specified in the publication); Pseudomonas aeruginosa [Zhong 2019a]
- 0.00011 mM for N-(4-(((2-(2-hydroxyethoxy)ethyl)amino)methyl)benzyl)-4-oxo-3,4-dihydrothieno[2,3-d]pyrimidine-5-carboxamide (pH 8.0, 37°C); Pseudomonas aeruginosa [Zhong 2019b]
- 0.00011 mM for N-(4-(((5-aminopentyl)amino)methyl)benzyl)-4-oxo-3,4-dihydrothieno[2,3-d]pyrimidine-5-carboxamide (pH 8.0, 37°C); Pseudomonas aeruginosa [Zhong 2019b]
- 0.00013 mM for N-(4-((benzylamino)methyl)benzyl)-4-oxo-3,4-dihydrothieno-[2,3-d]pyrimidine-5-carboxamide (pH 8.0, 37°C); Pseudomonas aeruginosa [Zhong 2019b]
- 0.00014 mM for N-(4-(((7-aminohexyl)amino)methyl)benzyl)-4-oxo-3,4-dihydrothieno[2,3-d]pyrimidine-5-carboxamide (pH 8.0, 37°C); Pseudomonas aeruginosa [Zhong 2019b]
- 0.00015 mM for N-(4-((butylamino)methyl)benzyl)-4-oxo-3,4-dihydrothieno[2,3-d]pyrimidine-5-carboxamide (pH 8.0, 37°C); Pseudomonas aeruginosa [Zhong 2019b]
- 0.00018 mM for N-([4-[(4-aminopiperidin-1-yl)methyl]phenyl]methyl)-4-oxo-3,4-dihydrothieno[2,3-d]pyrimidine-5-carboxamide (pH 8.0, 37°C); Pseudomonas aeruginosa [Zhong 2019b]
- 0.00021 mM for N-(4-(((2-(2-ethoxyethoxy)ethyl)amino)methyl)benzyl)-4-oxo-3,4-dihydrothieno[2,3-d]pyrimidine-5-carboxamide (pH 8.0, 37°C); Pseudomonas aeruginosa [Zhong 2019b]
- 0.00031 mM for 3-(1H-pyrrol-1-yl)-N-[4-[(1,3-thiazol-2-yl)sulfamoyl]phenyl]benzamide (pH and temperature not specified in the publication); Pseudomonas aeruginosa [Zhong 2019a]
- 0.00037 mM for N-(4-((ethyl(octyl)amino)methyl)benzyl)-4-oxo-3,4-dihydrothieno[2,3-d]pyrimidine-5-carboxamide (pH 8.0, 37°C); Pseudomonas aeruginosa [Zhong 2019b]
- 0.00038 mM for N-(4-((dodecylamino)methyl)benzyl)-4-oxo-3,4-dihydrothieno-[2,3-d]pyrimidine-5-carboxamide (pH 8.0, 37°C); Pseudomonas aeruginosa [Zhong 2019b]
- 0.00045 mM for N-(4-(((2-(2-(2-aminoethoxy)ethoxy)ethyl)amino)methyl)-benzyl)-4-oxo-3,4-dihydrothieno[2,3-d]pyrimidine-5-carboxamide (pH 8.0, 37°C); Pseudomonas aeruginosa [Zhong 2019b]
- 0.00049 mM for 5-(5-methylthiophen-2-yl)thieno[2,3-d]pyrimidin-4(3H)-one (pH and temperature not specified in the publication); Pseudomonas aeruginosa [Zhong 2019a]
- 0.00049 mM for N-(4-((cyclohexyl(ethyl)amino)methyl)benzyl)-4-oxo-3,4-dihydrothieno[2,3-d]pyrimidine-5-carboxamide (pH 8.0, 37°C); Pseudomonas aeruginosa [Zhong 2019b]
- 0.00053 mM for 2-[(5-chloropyridin-2-yl)amino]-2-oxoethyl 2-(furan-2-yl)quinoline-4-carboxylate (pH and temperature not specified in the publication); Pseudomonas aeruginosa [Zhong 2019a]
- 0.0007 mM for 2-[(3,5-dichloropyridin-2-yl)amino]-2-oxoethyl 5,6-dihydro-4H-cyclopenta[b]thiophene-2-carboxylate (pH and temperature not specified in the publication); Pseudomonas aeruginosa [Zhong 2019a]
- 0.0007 mM for N-(4-((1,5-dihydroxy-4-oxo-1,4-dihydropyridine-2-carboxamido)methyl)benzyl)-4-oxo-3,4-dihydrothieno[2,3-d]-pyrimidine-5-carboxamide (pH 8.0, 37°C); Pseudomonas aeruginosa [Zhong 2019b]
- 0.00072 mM for N-(4-((((3s,5s,7s)-adamantan-1-yl)amino)methyl)benzyl)-4-oxo-3,4-dihydrothieno[2,3-d]pyrimidine-5-carboxamide (pH 8.0, 37°C); Pseudomonas aeruginosa [Zhong 2019b]
- 0.00073 mM for N-(4-((diethylamino)methyl)benzyl)-4-oxo-3,4-dihydrothieno-[2,3-d]pyrimidine-5-carboxamide (pH 8.0, 37°C); Pseudomonas aeruginosa [Zhong 2019b]
- 0.00079 mM for N-(4-((cyclohexylamino)methyl)benzyl)-4-oxo-3,4-dihydrothieno[2,3-d]pyrimidine-5-carboxamide (pH 8.0, 37°C); Pseudomonas aeruginosa [Zhong 2019b]
- 0.00093 mM for 2-phenyl-7-(quinoline-6-carbonyl)-5,6,7,8-tetrahydropyrazolo[1,5-a]pyrido[4,3-d]pyrimidin-9(1H)-one (pH and temperature not specified in the publication); Pseudomonas aeruginosa [Zhong 2019a]
- 0.001 mM for N-[[4-(piperidine-1-carbonyl)phenyl]methyl]-2-(thiophene-2-carbonyl)benzamide (pH and temperature not specified in the publication); Pseudomonas aeruginosa [Zhong 2019a]
- 0.0011 mM for 2-(5-chlorothiophen-2-yl)-2-oxoethyl (3,4-dimethoxyphenyl)acetate (pH and temperature not specified in the publication); Pseudomonas aeruginosa [Zhong 2019a]
- 0.0011 mM for 4-oxo-N-(4-(piperidin-1-ylmethyl)benzyl)-3,4-dihydrothieno[2,3-d]pyrimidine-5-carboxamide (pH 8.0, 37°C); Pseudomonas aeruginosa [Zhong 2019b]
- 0.0013 mM for N-(4-(((5-(1,5-dihydroxy-4-oxo-1,4-dihydropyridine-2-carboxamido)pentyl)amino) methyl)benzyl)-4-oxo-3,4-dihydrothieno[2,3-d]pyrimidine-5-carboxamide (pH 8.0, 37°C); Pseudomonas aeruginosa [Zhong 2019b]
- 0.0013 mM for N-([1-[3-(pyridin-4-yl)-1H-pyrazol-5-yl]piperidin-4-yl]methyl)-1H-indole-2-carboxamide (pH and temperature not specified in the publication); Pseudomonas aeruginosa [Zhong 2019a]
- 0.0013 mM for N-methyl-N-[[2-(pyrrolidin-1-yl)phenyl]methyl]-3-(1H-pyrrol-1-yl)benzamide (pH and temperature not specified in the publication); Pseudomonas aeruginosa [Zhong 2019a]
- 0.0014 mM for 2-[2-(1-methyl-2-phenyl-2,3-dihydro-1H-indol-3-yl)-2-oxoethyl]-1,3-dioxo-1,2,3,5,6,7-hexahydropyrrolo[1,2-c]pyrimidine-4-carbonitrile (pH and temperature not specified in the publication); Pseudomonas aeruginosa [Zhong 2019a]
- 0.0015 mM for 2-oxo-2-(3-sulfamoylanilino)ethyl 2-(furan-2-yl)quinoline-4-carboxylate (pH and temperature not specified in the publication); Pseudomonas aeruginosa [Zhong 2019a]
- 0.0016 mM for N-(3-carbamoyl-5,6-dihydro-4H-cyclopenta[b]thiophen-2-yl)-4-chloropyridine-2-carboxamide (pH and temperature not specified in the publication); Pseudomonas aeruginosa [Zhong 2019a]
- 0.0017 mM for (4-oxo-3,4-dihydrothieno[3,2-d]pyrimidin-2-yl)methyl 2-(furan-2-yl)quinoline-4-carboxylate (pH and temperature not specified in the publication); Pseudomonas aeruginosa [Zhong 2019a]
- 0.0017 mM for 1-(3-chlorophenyl)-5-ethyl-N-(4H-1,2,4-triazol-3-yl)-1H-pyrazole-4-carboxamide (pH and temperature not specified in the publication); Pseudomonas aeruginosa [Zhong 2019a]
- 0.0017 mM for 3-(4-methoxyphenyl)-7-[(1H-pyrrol-2-yl)methyl]-5,6,7,8-tetrahydro[1,2,4]triazolo[4,3-a]pyrazine (pH and temperature not specified in the publication); Pseudomonas aeruginosa [Zhong 2019a]
- 0.0018 mM for 4-((4-azidobenzyl)oxy)-N-(4-((octylamino)methyl)benzyl)thieno-[2,3-d]pyrimidine-5-carboxamide (pH 8.0, 37°C); Pseudomonas aeruginosa [Zhong 2019b]
- 0.0019 mM for 2-[2-(3-chlorophenoxy)acetamido]thiophene-3-carboxamide (pH and temperature not specified in the publication); Pseudomonas aeruginosa [Zhong 2019a]
- 0.0019 mM for 4-[(tetrazolo[1,5-b]pyridazin-6-yl)amino]benzamide (pH and temperature not specified in the publication); Pseudomonas aeruginosa [Zhong 2019a]
- 0.0019 mM for N-[4-(2-amino-2-oxoethyl)-1,3-thiazol-2-yl]-3-(3,5-dimethyl-1-phenyl-1H-pyrazol-4-yl)propanamide (pH and temperature not specified in the publication); Pseudomonas aeruginosa [Zhong 2019a]
- 0.002 mM for 2-[5-[2-(methylamino)-1,3-thiazol-4-yl]thiophen-2-yl]acetamide (pH and temperature not specified in the publication); Pseudomonas aeruginosa [Zhong 2019a]
- 0.0021 mM for N-(3-cyanothiophen-2-yl)-2-(furan-2-yl)quinoline-4-carboxamide (pH and temperature not specified in the publication); Pseudomonas aeruginosa [Zhong 2019a]
- 0.0021 mM for N-[3-([1,3]thiazolo[5,4-b]pyridin-2-yl)phenyl]quinoline-2-carboxamide (pH and temperature not specified in the publication); Pseudomonas aeruginosa [Zhong 2019a]
- 0.0022 mM for N-(4-((benzyl(ethyl)amino)methyl)benzyl)-4-oxo-3,4-dihydrothieno[2,3-d]pyrimidine-5-carboxamide (pH 8.0, 37°C); Pseudomonas aeruginosa [Zhong 2019b]
- 0.0022 mM for N-(4-((benzyl(hexyl)amino)methyl)benzyl)-4-oxo-3,4-dihydrothieno[2,3-d]pyrimidine-5-carboxamide (pH 8.0, 37°C); Pseudomonas aeruginosa [Zhong 2019b]
- 0.0025 mM for 2-[2-(4-oxocinnolin-1(4H)-yl)acetamido]-5,6-dihydro-4H-cyclopenta[b]thiophene-3-carboxamide (pH and temperature not specified in the publication); Pseudomonas aeruginosa [Zhong 2019a]
- 0.0025 mM for 5,7-dimethyl-N-(4H-1,2,4-triazol-3-yl)pyrazolo[1,5-a]pyrimidine-3-carboxamide (pH and temperature not specified in the publication); Pseudomonas aeruginosa [Zhong 2019a]
- 0.0027 mM for 2-[3-(benzenesulfonyl)-7-methyl-4-oxo-1,8-naphthyridin-1(4H)-yl]-N-methyl-N-phenylacetamide (pH and temperature not specified in the publication); Pseudomonas aeruginosa [Zhong 2019a]
- 0.0028 mM for N-(2-methoxy-5-methylphenyl)-N'-[1,2,4]triazolo[4,3-a]pyridin-3-ylurea (pH and temperature not specified in the publication); Pseudomonas aeruginosa [Zhong 2019a]
- 0.0029 mM for 2-[(4-acetylbenzene-1-sulfonyl)amino]thiophene-3-carboxamide (pH and temperature not specified in the publication); Pseudomonas aeruginosa [Zhong 2019a]
- 0.0029 mM for 4-[3-(pyridin-4-yl)-1H-pyrazol-5-yl]thiomorpholine (pH and temperature not specified in the publication); Pseudomonas aeruginosa [Zhong 2019a]
- 0.0029 mM for N-[1-[3-(pyridin-4-yl)-1H-pyrazol-5-yl]piperidin-3-yl]-1H-indole-2-carboxamide (pH and temperature not specified in the publication); Pseudomonas aeruginosa [Zhong 2019a]
- 0.003 mM for N-(4-(morpholinomethyl)benzyl)-4-oxo-3,4-dihydrothieno[2,3-d]pyrimidine-5-carboxamide (pH 8.0, 37°C); Pseudomonas aeruginosa [Zhong 2019b]
- 0.0031 mM for N-[4-chloro-3-(pyrrolidine-1-sulfonyl)phenyl]-3-oxo-3,4-dihydro-2H-1,4-benzoxazine-6-carboxamide (pH and temperature not specified in the publication); Pseudomonas aeruginosa [Zhong 2019a]
- 0.0034 mM for 2-oxo-2-(3-sulfamoylanilino)ethyl 2-(furan-2-yl)quinoline-4-carboxylate (pH and temperature not specified in the publication); Pseudomonas aeruginosa [Zhong 2019a]
- 0.0034 mM for 2-oxo-2-[(quinolin-5-yl)amino]ethyl 1-(5-carbamoylpyridin-2-yl)piperidine-4-carboxylate (pH and temperature not specified in the publication); Pseudomonas aeruginosa [Zhong 2019a]
- 0.0036 mM for 5-[2-(1,4-dioxa-8-azaspiro[4.5]decan-8-yl)-2-oxoethyl]-2-(3-fluorophenyl)-7-methyl-3-(1H-pyrrol-1-yl)-2,3,3a,5-tetrahydro-4H-pyrazolo[3,4-d]pyridazin-4-one (pH and temperature not specified in the publication); Pseudomonas aeruginosa [Zhong 2019a]
- 0.0038 mM for 2-(1H-inden-2-yl)-5-[2-(1H-indol-3-yl)ethyl]-4-methyl-1H-pyrazolo[4,3-c]pyridine-3,6(2H,5H)-dione (pH and temperature not specified in the publication); Pseudomonas aeruginosa [Zhong 2019a]
- 0.0039 mM for N-[(3,5-dimethyl-1,2-oxazol-4-yl)methyl]quinoline-6-carboxamide (pH and temperature not specified in the publication); Pseudomonas aeruginosa [Zhong 2019a]
- 0.0043 mM for N-methyl-1-[2-([[2-(pyridin-3-yl)quinazolin-4-yl]amino]methyl)phenyl]methanesulfonamide (pH and temperature not specified in the publication); Pseudomonas aeruginosa [Zhong 2019a]
- 0.0045 mM for 2-oxo-2-(2-oxo-2,3-dihydro-1H-benzimidazol-5-yl)ethyl 2-methylquinoline-4-carboxylate (pH and temperature not specified in the publication); Pseudomonas aeruginosa [Zhong 2019a]
- 0.0047 mM for N-(3-acetylphenyl)-N2-[5-chloro-2-(pyrrolidin-1-yl)phenyl]glycinamide (pH and temperature not specified in the publication); Pseudomonas aeruginosa [Zhong 2019a]
- 0.0049 mM for 1-(1H-pyrrol-2-yl)-2-[(thieno[2,3-d]pyrimidin-4-yl)oxy]ethan-1-one (pH and temperature not specified in the publication); Pseudomonas aeruginosa [Zhong 2019a]
- 0.005 mM for N-(3,4-dimethylphenyl)-5,6-dihydro-4H-cyclopenta[d][1,2]oxazole-3-carboxamide (pH and temperature not specified in the publication); Pseudomonas aeruginosa [Zhong 2019a]
- 0.0053 mM for 2-oxo-2-(2-oxo-2,3-dihydro-1H-benzimidazol-5-yl)ethyl 3-(cyclopropylsulfamoyl)thiophene-2-carboxylate (pH and temperature not specified in the publication); Pseudomonas aeruginosa [Zhong 2019a]
- 0.0053 mM for [5-(furan-2-yl)-4-oxo-3,4-dihydrothieno[2,3-d]pyrimidin-2-yl]methyl pyrazine-2-carboxylate (pH and temperature not specified in the publication); Pseudomonas aeruginosa [Zhong 2019a]
- 0.0054 mM for 6-[5-(thiophen-2-yl)-1,2,4-oxadiazol-3-yl][1,2,4]triazolo[4,3-a]pyridine (pH and temperature not specified in the publication); Pseudomonas aeruginosa [Zhong 2019a]
- 0.0056 mM for 4-[3-(8-hydroxyimidazo[1,2-a]pyridin-2-yl)-2,5-dimethyl-1H-pyrrol-1-yl]benzene-1-sulfonamide (pH and temperature not specified in the publication); Pseudomonas aeruginosa [Zhong 2019a]
- 0.0058 mM for 1-[7-(3,4-dimethylbenzoyl)-2H-[1,3]dioxolo[4,5-g]quinolin-8-yl]piperidine-4-carboxamide (pH and temperature not specified in the publication); Pseudomonas aeruginosa [Zhong 2019a]
- 0.0059 mM for [4-(hydroxymethyl)-2,8-diazaspiro[4.5]decan-2-yl][1-(4-methoxyphenyl)cyclohexyl]methanone (pH and temperature not specified in the publication); Pseudomonas aeruginosa [Zhong 2019a]
- 0.006 mM for ethyl 4-[(3-cyano-6,7-dimethoxyquinolin-4-yl)amino]benzoate (pH and temperature not specified in the publication); Pseudomonas aeruginosa [Zhong 2019a]
- 0.006 mM for N-(3-carbamoylthiophen-2-yl)-2-(pyridin-4-yl)quinoline-4-carboxamide (pH and temperature not specified in the publication); Pseudomonas aeruginosa [Zhong 2019a]
- 0.0062 mM for N-methyl-N-[(oxan-4-yl)methyl]-2-(thiophen-3-yl)acetamide (pH and temperature not specified in the publication); Pseudomonas aeruginosa [Zhong 2019a]
- 0.0066 mM for 2-(8-fluoro-3,4-dihydroquinolin-1(2H)-yl)-N-(quinolin-5-yl)acetamide (pH and temperature not specified in the publication); Pseudomonas aeruginosa [Zhong 2019a]
- 0.0068 mM for N-[2-oxo-2-[(1,3,5-trimethyl-4,5-dihydro-1H-pyrazol-4-yl)amino]ethyl]-5,6-dihydro-4H-cyclopenta[b]thiophene-2-carboxamide (pH and temperature not specified in the publication); Pseudomonas aeruginosa [Zhong 2019a]
- 0.0083 mM for sinefungin (pH and temperature not specified in the publication); Pseudomonas aeruginosa [Zhong 2019a]
- 0.0087 mM for 3-oxo-N-(5,6,7,8-tetrahydronaphthalen-1-yl)-3,4-dihydro-2H-1,4-benzoxazine-6-carboxamide (pH and temperature not specified in the publication); Pseudomonas aeruginosa [Zhong 2019a]
- 0.0087 mM for N-[3-(pyridin-4-yl)-1,2-oxazol-5-yl]-5,6,7,8-tetrahydronaphthalene-2-sulfonamide (pH and temperature not specified in the publication); Pseudomonas aeruginosa [Zhong 2019a]
- 0.0091 mM for 3-oxo-N-[1-[4-(1H-1,2,4-triazol-1-yl)phenyl]ethyl]-3,4-dihydro-2H-1,4-benzoxazine-6-carboxamide (pH and temperature not specified in the publication); Pseudomonas aeruginosa [Zhong 2019a]
- 0.0091 mM for suramin (pH and temperature not specified in the publication); Pseudomonas aeruginosa [Zhong 2019a]
- 0.0092 mM for (4-aminoquinazolin-2-yl)methyl 3-aminopyrazine-2-carboxylate (pH and temperature not specified in the publication); Pseudomonas aeruginosa [Zhong 2019a]
- 0.0097 mM for 3-oxo-N-[[2-(thiophen-2-yl)-1,3-oxazol-4-yl]methyl]-3,4-dihydro-2H-1,4-benzoxazine-6-carboxamide (pH and temperature not specified in the publication); Pseudomonas aeruginosa [Zhong 2019a]
- 0.01 mM for N-([2-[(morpholin-4-yl)methyl]phenyl]methyl)-2-(thiophene-2-carbonyl)benzamide (pH and temperature not specified in the publication); Pseudomonas aeruginosa [Zhong 2019a]
- 0.011 mM for 6-(2-[[(furan-2-yl)methyl]amino]-1,3-thiazol-4-yl)-3,4-dihydroquinolin-2(1H)-one (pH and temperature not specified in the publication); Pseudomonas aeruginosa [Zhong 2019a]
- 0.012 mM for N-(4-((benzyl(octyl)amino)methyl)benzyl)-4-oxo-3,4-dihydrothieno[2,3-d]pyrimidine-5-carboxamide (pH 8.0, 37°C); Pseudomonas aeruginosa [Zhong 2019b]
- 0.012 mM for N-[1-[3-(pyridin-4-yl)-1H-pyrazol-5-yl]piperidin-3-yl]-2-(thiophen-2-yl)acetamide (pH and temperature not specified in the publication); Pseudomonas aeruginosa [Zhong 2019a]
- 0.013 mM for 1-(2-phenylpyrimidin-4-yl)-N-[(4-propoxyphenyl)methyl]piperidine-4-carboxamide (pH and temperature not specified in the publication); Pseudomonas aeruginosa [Zhong 2019a]
- 0.014 mM for N-[3-[(3-fluoro-4-methylphenyl)carbamoyl]phenyl]-1-([1,3]thiazolo[5,4-b]pyridin-2-yl)piperidine-3-carboxamide (pH and temperature not specified in the publication); Pseudomonas aeruginosa [Zhong 2019a]

Enzyme: EC 2.1.1.228: tRNA (guanine37-N1)-methyltransferase.

References:
[Brule 2004] Brule, H.; Elliott, M.; Redlak, M.; Zehner, Z.E.; Holmes, W.M. Isolation and characterization of the human tRNA-(N1G37) methyltransferase (TRM5) and comparison to the Escherichia coli TrmD protein (2004), Biochemistry, 43, 9243-9255.
[Goto-Ito 2008] Goto-Ito, S.; Ito, T.; Ishii, R.; Muto, Y.; Bessho, Y.; Yokoyama, S. Crystal structure of archaeal tRNA(m(1)G37)methyltransferase aTrm5 (2008), Proteins, 72, 1274-1289.
[Lahoud 2011] Lahoud, G.; Goto-Ito, S.; Yoshida, K.; Ito, T.; Yokoyama, S.; Hou, Y.M. Differentiating analogous tRNA methyltransferases by fragments of the methyl donor (2011), RNA, 17, 1236-1246.
[Zhong 2019a] Zhong, W.; Koay, A.; Ngo, A.; Li, Y.; Nah, Q.; Wong, Y.H.; Chionh, Y.H.; Ng, H.Q.; Koh-Stenta, X.; Poulsen, A.; Foo, K.; McBee, M.; Choong, M.L.; El Sahili, A.; Kang, C.; Matter, A.; Lescar, J.; Hill, J.; Dedon, P. Targeting the bacterial epitranscriptome for antibiotic development discovery of novel tRNA-(N1G37) methyltransferase (TrmD) inhibitors (2019), ACS Infect. Dis., 5, 326-335 .
[Li 2019a] Li, Y.; Zhong, W.; Koay, A.Z.; Ng, H.Q.; Nah, Q.; Wong, Y.H.; Hill, J.; Lescar, J.; Dedon, P.C.; Kang, C. Backbone resonance assignment for the full length tRNA-(N1G37) methyltransferase of Pseudomonas aeruginosa (2019), Biomol. NMR Assign., 13, 327-332 .
[Li 2019b] Li, Y.; Zhong, W.; Koay, A.Z.; Ng, H.Q.; Koh-Stenta, X.; Nah, Q.; Lim, S.H.; Larsson, A.; Lescar, J.; Hill, J.; Dedon, P.C.; Kang, C. Backbone resonance assignment for the N-terminal region of bacterial tRNA-(N1G37) methyltransferase (2019), Biomol. NMR Assign., 13, 49-53 .
[Whitehouse 2019] Whitehouse, A.J.; Thomas, S.E.; Brown, K.P.; Fanourakis, A.; Chan, D.S.; Libardo, M.D.J.; Mendes, V.; Boshoff, H.I.M.; Floto, R.A.; Abell, C.; Blundell, T.L.; Coyne, A.G. Development of inhibitors against Mycobacterium abscessus tRNA (m1G37) methyltransferase (TrmD) using fragment-based approaches (2019), J. Med. Chem., 62, 7210-7232 .
[Zhong 2019b] Zhong, W.; Pasunooti, K.K.; Balamkundu, S.; Wong, Y.H.; Nah, Q.; Gadi, V.; Gnanakalai, S.; Chionh, Y.H.; McBee, M.E.; Gopal, P.; Lim, S.H.; Olivier, N.; Buurman, E.T.; Dick, T.; Liu, C.F.; Lescar, J.; Dedon, P.C. Thienopyrimidinone derivatives that inhibit bacterial tRNA (guanine37-N1)-methyltransferase (TrmD) by restructuring the active site with a tyrosine-flipping mechanism (2019), J. Med. Chem., 62, 7788-7805 .
[Christian 2016] Christian, T.; Sakaguchi, R.; Perlinska, A.; Lahoud, G.; Ito, T.; Taylor, E.; Yokoyama, S.; Sulkowska, J.; Hou, Y. Methyl transfer by substrate signaling from a knotted protein fold (2016), Nat. Struct. Mol. Biol., 23, 941-948 .
[Jaroensuk 2019] Jaroensuk, J.; Wong, Y.H.; Zhong, W.; Liew, C.W.; Maenpuen, S.; Sahili, A.E.; Atichartpongkul, S.; Chionh, Y.H.; Nah, Q.; Thongdee, N.; McBee, M.E.; Prestwich, E.G.; DeMott, M.S.; Chaiyen, P.; Mongkolsuk, S.; Dedon, P.C.; Lescar, J.; Fuangthong, M. Crystal structure and catalytic mechanism of the essential m1G37 tRNA methyltransferase TrmD from Pseudomonas aeruginosa (2019), RNA, 25, 1481-1496 .